Complex: DDX3X-IKBKE complex
Species: Homo sapiens
Database: CORUM
Description: SeV infection stimulates the binding of DDX3 to IKKepsilon and enhances TBK1-IKKepsilon-dependent induction of the interferon-beta promoter. Vaccinia virus K7 protein interacts with DDX3 to prevent TBK1-IKKepsilon-mediated IRF3 activation.
Synonyms: DDX3-IKBKE complex; DDX3-IKKepsilon complex
Functions: pattern recognition receptor signaling pathway; modulation by virus of host process; positive regulation of type I interferon production; positive regulation of interferon-beta production; regulation of RIG-I signaling pathway; innate immune response; defense response to virus
Cell line: HEK293 cells, stimulated with sendai virus or poly(I:C) transfection
Purification: anti tag coimmunoprecipitation; pull down
Reference: PMID 18636090

Subunits (2):
- DDX3X (DEAD-box helicase 3 X-linked): ATP-dependent RNA helicase DDX3X
- IKBKE (inhibitor of nuclear factor kappa B kinase subunit epsilon): Inhibitor of nuclear factor kappa-B kinase subunit epsilon
